internal ribosome entry pathway
Signed pathway graph from BioCarta. Organism: Homo sapiens.

- c-Myc mRNA/eIF-4G (dimer)/eIF-3/eIF-4E/eIF-4A/PTB is a complex of PTB, c-Myc mRNA, EIF4A1, EIF4E, EIF3S10, eIF-4G (dimer)
- eIF-4G/eIF-4E/PTB is a complex of c-Myc mRNA/eIF-4G (dimer)/eIF-3/eIF-4E/eIF-4A/PTB
- eIF-4G/eIF-4E/PTB promotes (+) translational initiation (process)
- eIF-4G/eIF3/EIF-4A is a complex of Active caspases, picornavirus protease 2A, c-Myc mRNA/eIF-4G (dimer)/eIF-3/eIF-4E/eIF-4A/PTB
- eIF-4G/eIF3/EIF-4A promotes (+) translational initiation (process)

Genes (4): EIF3A, EIF4A1, EIF4E, PTBP1